GMP biosynthesis in Exiguobacterium artemiae (strain DSM 17290 / CCUG 55495 / CIP 109462 / JCM 13490 / 255-15) (Exiguobacterium sibiricum)

Class: Purine metabolism

Sub-pathway: GMP from XMP (L-Gln route)
Step 1 of 1: GMP synthase [glutamine-hydrolyzing], gene guaA (Exig_0439), UniProt B1YIZ1, EC 6.3.5.2
  XMP + L-glutamine + ATP + H2O = GMP + L-glutamate + AMP + diphosphate + 2 H(+) [RHEA:11680]
  Evidence for the pathway: by sequence model
